Target: CEACAM6
Organism: Homo sapiens
Identifier: P40199
Protein name: Cell adhesion molecule CEACAM6

Regulation collected from pathway and interaction resources:
- CEACAM6 (Cell adhesion molecule CEACAM6) acts on CEACAM6 [CellChatDB, CellPhoneDB, HINT, HuRI, ICELLNET, IntAct, Lit-BM-17; PMID 11590190, 21982860, 26483485, 35922511, 32296183]
- CEACAM8 (Cell adhesion molecule CEACAM8) acts on CEACAM6 [CellChatDB, CellPhoneDB, HINT, HPRD, IntAct, Lit-BM-17, Wojtowicz2020; PMID 11590190, 21982860, 26483485, 11095950, 2022629]
- CEACAM1 (Cell adhesion molecule CEACAM1) acts on CEACAM6 [CellChatDB, CellPhoneDB, HPRD, ICELLNET, Lit-BM-17; PMID 21982860, 8018919, 35922511]
- CEACAM7 (Cell adhesion molecule CEACAM7) acts on CEACAM6 [Cellinker, Lit-BM-17; PMID 32589946, 21982860]
- CEACAM5 (Cell adhesion molecule CEACAM5) acts on CEACAM6 [CellChatDB, CellPhoneDB, Lit-BM-17; PMID 21982860]
- ITGA1 (Integrin alpha-1) acts on CEACAM6 [Cellinker; PMID 32589946]
- CTNNB1 (Catenin beta-1) induces transcription of CEACAM6 [TFactS; PMID 15890249]
- Transcription factors without a cited paper, each regulates transcription of CEACAM6: USF1 [JASPAR, RegNetwork, TRED, DoRothEA confidence C]; USF2 [ENCODE-distal, JASPAR, RegNetwork, TRED, DoRothEA confidence C]
- hsa-miR-146a-3p targets the mRNA of CEACAM6 [miRTarBase; PMID 32648688]
- hsa-miR-26a-1* targets the mRNA of CEACAM6 [miRTarBase; PMID 32648688]
- hsa-miR-29a-3p targets the mRNA of CEACAM6 [miRTarBase; PMID 25171863]

Intercellular roles and location: adhesion, cell adhesion, cell surface, cell surface ligand, extracellular, intracellular, ligand, peripheral, plasma membrane, plasma membrane peripheral, plasma membrane transmembrane, receptor, transmembrane, transmembrane predicted